phenolphthalein glucuronide
Rattus norvegicus, Comparative Toxicogenomics Database, MeSH C016651

Interactions in context:
- ABCC2 protein affects the export of phenolphthalein glucuronide (PMID 11348857)
